Regulation of gluconeogenesis by SIRT6, FOXO1 and KAT2A/GCN5 (Human)
Organism: Homo sapiens
Type: Gene Ontology causal activity model

Activities:
1. NAD-dependent protein lysine deacetylase activity, enabled by SIRT6 [direct assay: PMID 23142079]
   input: KAT2A [PMID 23142079]
   occurs in: nucleus [PMID 26456828]
   part of: negative regulation of gluconeogenesis [PMID 23142079]
   directly positively regulates (+) step 2 (KAT2A protein-lysine-acetyltransferase activity) [direct assay: PMID 23142079]
2. protein-lysine-acetyltransferase activity, enabled by KAT2A [direct assay: PMID 23142079]
   input: PPARGC1A [PMID 16753578, PMID 23142079]
   occurs in: nucleus [PMID 29211711]
   part of: negative regulation of gluconeogenesis [PMID 16753578, PMID 23142079]
   directly negatively regulates (-) step 7 (PPARGC1A transcription coactivator activity) [direct assay: PMID 16753578, PMID 23142079]
3. NAD-dependent protein lysine deacetylase activity, enabled by SIRT6 [direct assay: PMID 25009184]
   input: FOXO1 [PMID 25009184]
   occurs in: nucleus [PMID 26456828]
   part of: positive regulation of protein export from nucleus (part of negative regulation of gluconeogenesis) [PMID 25009184]
   directly negatively regulates (-) step 6 (FOXO1 DNA-binding transcription factor activity) [direct assay: PMID 25009184]
4. NAD-dependent protein lysine deacetylase activity, enabled by SIRT1 [direct assay: PMID 23142079]
   input: PPARGC1A [PMID 23142079]
   occurs in: nucleus [PMID 20955178]
   part of: positive regulation of gluconeogenesis [PMID 23142079]
   directly positively regulates (+) step 7 (PPARGC1A transcription coactivator activity) [direct assay: PMID 17024043]
5. NAD-dependent protein lysine deacetylase activity, enabled by SIRT1 [direct assay: PMID 15692560]
   input: FOXO1 [PMID 15692560]
   occurs in: nucleus [PMID 20955178]
   part of: maintenance of nucleus location (part of positive regulation of gluconeogenesis) [PMID 15692560]
   directly positively regulates (+) step 6 (FOXO1 DNA-binding transcription factor activity) [direct assay: PMID 15692560]
6. DNA-binding transcription factor activity, enabled by FOXO1 [direct assay: PMID 17024043]
   occurs in: nucleus [PMID 25009184]
   part of: positive regulation of gluconeogenesis [PMID 17024043]
   directly positively regulates (+) step 7 (PPARGC1A transcription coactivator activity) [direct assay: PMID 17024043]
7. transcription coactivator activity, enabled by PPARGC1A [direct assay: PMID 16753578]
   occurs in: nucleus [PMID 10713165]
   part of: gluconeogenesis [PMID 16753578]

Gene products: FOXO1, KAT2A, PPARGC1A, SIRT1, SIRT6